MNXR151557: 2-Deoxy-5-Keto-D-gluconate kinase

Reaction: 2-Deoxy-5-keto-D-gluconic acid + ATP = ADP + 2-Deoxy-5-keto-D-gluconic acid 6-phosphate
Not balanced or not checked.
Compounds:
- 2-Deoxy-5-keto-D-gluconic acid (MNXM1102165; biggM:d5kg)
- ATP (MNXM3; chebi:30616), C10H12N5O13P3, charge -4, SMILES NC1=NC=NC2=C1N=CN2[C@@H]1O[C@H](COP(=O)([O-])OP(=O)([O-])OP(=O)([O-])[O-])[C@@H](O)[C@H]1O
- ADP (MNXM40333; chebi:456216), C10H12N5O10P2, charge -3, SMILES NC1=NC=NC2=C1N=CN2[C@@H]1O[C@H](COP(=O)([O-])OP(=O)([O-])[O-])[C@@H](O)[C@H]1O
- 2-Deoxy-5-keto-D-gluconic acid 6-phosphate (MNXM731883; biggM:d5kgp)
EC numbers: 2.7.1.92 (5-dehydro-2-deoxygluconokinase)

The same reaction in each source database:
- BiGG D5KGK (2-Deoxy-5-Keto-D-gluconate kinase): ADP C10H12N5O10P2 + H+ + 2-Deoxy-5-keto-D-gluconic acid 6-phosphate = ATP C10H12N5O13P3 + 2-Deoxy-5-keto-D-gluconic acid
